# eudesmane-5,11-diol synthase
EC 4.2.3.197
Class: Lyases > Carbon-oxygen lyases > Acting on phosphates
Systematic name: (2E,6E)-farnesyl-diphosphate diphosphate-lyase (cyclizing, 7-epi-ent-eudesmane-5,11-diol-forming)
Also called: ZmEDS (gene name)

Reaction
* (2E,6E)-farnesyl diphosphate + 2 H2O = 7-epi-ent-eudesmane-5,11-diol + diphosphate

Reactions in KEGG
* trans,trans-Farnesyl diphosphate + 2 H2O <=> 7-epi-ent-Eudesmane-5,11-diol + Diphosphate (R12259)

Substrates
* (2E,6E)-farnesyl diphosphate; H2O

Products
* 7-epi-ent-eudesmane-5,11-diol; diphosphate

Comment
* Isolated from the plant Zea mays (maize). The product is named in the reference using a different numbering scheme for eudesmane.

Orthologs
* eudesmane-5,11-diol synthase (EDS, K23754)

History
* EC 4.2.3.197 created 2018

References
* Liang J et al. Direct production of dihydroxylated sesquiterpenoids by a maize terpene synthase. Plant J 94:847-856 (2018) PMID:29570233
